Curated chemical-gene interactions, Comparative Toxicogenomics Database
Organism: Homo sapiens

The compound affects the activity of protein:
- CD209 (PMID 14638512)

Effects on cell and tissue processes:
- the compound inhibits the reaction [CD209 protein results in increased viral entry into host cell], in Cells, Cultured (PMID 14638512)

Compound: BH30sucMan (MeSH C480354)
